ARL4D: innate immunity interactions
Curated in InnateDB. Organism: Homo sapiens.

APP interacts with ARL4D (physical association). protein array, PMID 21832049
ARL4D interacts with CCDC102B (physical association). two hybrid, PMID 25416956